A KEGG ortholog group

Pathways
TGF-beta signaling pathway (map04350)
Hippo signaling pathway (map04390)
Signaling pathways regulating pluripotency of stem cells (map04550)
Transcriptional misregulation in cancer (map05202)

Functional classification
KEGG Orthology (KO) > Brite Hierarchies > Protein families: genetic information processing > Transcription factors
Transcription factors > Eukaryotic type > Basic helix-loop-helix (bHLH) > HLH domain only

The ortholog described above: DNA-binding protein inhibitor ID2
KEGG ortholog K17693
Symbol: ID2

Genes in model organisms
Homo sapiens (human): ID2
Mus musculus (house mouse): Id2
Rattus norvegicus (rat): Id2
Danio rerio (zebrafish): id2a, id2b

References
Ruzinova MB and Benezra R. Id proteins in development, cell cycle and cancer. Trends Cell Biol 13:410-8 (2003) doi:10.1016/S0962-8924(03)00147-8
Hara E et al. Id-related genes encoding helix-loop-helix proteins are required for G1 progression and are repressed in senescent human fibroblasts. J Biol Chem 269:2139-45 (1994) PMID:8294468
